Relations of Homo sapiens SEL1L3 in Comparative Toxicogenomics Database, through Pathway Commons
Pathway Commons computed the links between genes from records about chemicals. Many just mean that two genes share a chemical or a treatment in the cited papers.

SEL1L3 has its expression controlled by NOG [PMID 27188386]; PPARA [PMID 19710929].
SEL1L3 has its state changed by AQP7 [PMID 11972053, 32406909]; AQP9 [PMID 11972053, 19341753, 32406909]; AS3MT [PMID 28537708, 32406909]; CTSL [PMID 23968587, 32406909]; GSTO1 [PMID 16930657, 32406909]; PNP [PMID 12928150, 19248796, 32406909]; SLCO1B1 [PMID 16479312, 32406909].
SEL1L3 is affected by 1,3-benzothiazole-2-thiol [PMID 24211530]; 2,3,7,8-tetrachlorodibenzodioxine [PMID 20106945, 22298810]; 4-\{[(5,5,8,8-tetramethyl-5,6,7,8-tetrahydronaphthalen-2-yl)carbonyl]amino\}benzoic acid [PMID 16982809]; 7beta-aminocephalosporanic acid [PMID 24211530]; Arsenic Trioxide [PMID 26705709]; Copper [PMID 20971185, 24690739]; Gold [PMID 29705079]; N(alpha)-methyl-L-tryptophan [PMID 31054353]; Rosiglitazone [PMID 16982809]; Silver [PMID 26014281]; acrolein [PMID 24211530]; aflatoxin B1 [PMID 20106945, 30157460]; all-trans-retinoic acid [PMID 21934132, 23724009, 33167477]; ammonium hexachloroplatinate [PMID 24211530]; aristolochic acid A [PMID 33212167]; arsenite(3-) [PMID 32406909]; azathioprine [PMID 22623647]; benzo[a]pyrene [PMID 21632981, 27901495]; bisphenol A [PMID 29275510, 34585602, 36232920]; chloropicrin [PMID 24211530]; cinnamaldehyde [PMID 24211530]; cisplatin [PMID 27392435, 27594783]; cyclosporin A [PMID 20106945, 21632981, 22147139, 25562108]; dexamethasone [PMID 25047013]; disulfiram [PMID 24690739].
SEL1L3 is affected by dorsomorphin [PMID 27188386]; doxorubicin [PMID 29803840, 30031762]; endosulfan [PMID 30090376]; entinostat [PMID 26272509, 27188386]; epichlorohydrin [PMID 24211530]; ethyl methanesulfonate [PMID 23649840]; hexamethylene diisocyanate [PMID 24211530]; methyl methanesulfonate [PMID 23649840]; methylmercury chloride [PMID 28001369]; naphthoquinone [PMID 23811387]; nickel atom [PMID 24768652, 25583101]; nickel sulfate [PMID 22714537]; pirinixic acid [PMID 19710929]; potassium chromate [PMID 22714537]; rotenone [PMID 29955902]; silicon dioxide [PMID 25895662]; sodium arsenite [PMID 25493608]; sulforaphane [PMID 31838189]; sunitinib [PMID 31533062]; temozolomide [PMID 31758290]; tert-butyl hydroperoxide [PMID 15336504]; testosterone enanthate [PMID 17440010]; thapsigargin [PMID 29453283]; thiram [PMID 24211530]; tunicamycin [PMID 29453283].
SEL1L3 is affected by valproic acid [PMID 19101580, 23179753, 24383497, 25979313, 26272509, 27188386 and 3 more]; vorinostat [PMID 27188386].
SEL1L3 is in a complex with G3BP1.